# DNA polymerase V
KEGG ortholog K03503
Symbol: umuD
EC: 3.4.21.-

## Functional classification
- KEGG Orthology (KO) > Brite Hierarchies > Protein families: metabolism > Peptidases and inhibitors
- KEGG Orthology (KO) > Brite Hierarchies > Protein families: genetic information processing > DNA repair and recombination proteins
- Peptidases and inhibitors > Serine peptidases > Family S24: LexA family
- DNA repair and recombination proteins > Prokaryotic type > TLS (translesion DNA synthesis) factors > Y-family DNA polymerases
- DNA polymerases [br01612.html] > DNA polymerases in prokaryotes, eukaryotes and viruses

## Genes in model organisms
- Escherichia coli K-12 MG1655: umuD
- Synechocystis sp. PCC 6803: sll5123

## Cross-references
- COG: COG1974

## References
- Jiang Q et al. The active form of DNA polymerase V is UmuD'(2)C-RecA-ATP. Nature 460:359-63 (2009) doi:10.1038/nature08178
